OptFlux repository model iMG746: Declorination
Organism: an organism that the file does not name
8 reactions.

1. 1,2-Dichloroethane cobalamin declorination 1 (12DECAD1)
   5-Hydroxybenzimidazolylcob(I)amide reduced coblat + 1,2-Dichloroethane => Chloride + Chloroethane cobalamin  (cytoplasm)

2. 1,2-Dichloroethane cobalamin declorination 2a (12DECAD2a)
   H + Chloroethane cobalamin => Chloroethane + 5-Hydroxybenzimidazolylcob(I)amide oxidized cobalt  (cytoplasm)

3. Chloroethane F430 declorination 1 (CEF430D1)
   coenzyme-F430 + ferredoxin-reduced-24Fe-4S + Chloroethane => Chloride + ferredoxin-oxidized-24Fe-4S + Ethane F430 complex  (cytoplasm)

4. Chloroethane F430 declorination 2 (CEF430D2)
   H + Ethane F430 complex => Oxidized F430 (Ni+2) + Ethane  (cytoplasm)

5. 1,2-Dichloroethane cobalamin declorination 2b (12DECAD2b)
   Chloroethane cobalamin => Chloride + Ethylene + 5-Hydroxybenzimidazolylcob(I)amide oxidized cobalt  (cytoplasm)

6. 1,2-Dichloroethane F430 declorination 1 (12DF430D1)
   coenzyme-F430 + ferredoxin-reduced-24Fe-4S + 1,2-Dichloroethane => Chloride + ferredoxin-oxidized-24Fe-4S + Chloroethane F430 complex  (cytoplasm)

7. 1,2-Dichloroethane F430 declorination 2a (12DF430D2a)
   Chloroethane F430 complex => Chloride + Ethylene + Oxidized F430 (Ni+2)  (cytoplasm)

8. 1,2-Dichloroethane F430 declorination 2b (12DF430D2b)
   H + Chloroethane F430 complex => Chloroethane + Oxidized F430 (Ni+2)  (cytoplasm)